Organism: Escherichia coli K-12 MG1655
EC: 2.7.7.13
General function: Involved in nucleotidyltransferase activity
Specific function: Involved in the biosynthesis of the capsular polysaccharide colanic acid

Reactions:
α-D-mannose 1-phosphate + Guanosine triphosphate + Hydrogen ion => Guanosine diphosphate mannose + Pyrophosphate

Pathways:
Amino sugar and nucleotide sugar metabolism II (PW000887); Mannose Metabolism (PW000822); colanic acid building blocks biosynthesis (PW000951)

Metabolites:
D-Mannose 1-phosphate; Guanosine diphosphate; Guanosine diphosphate mannose; Guanosine triphosphate; Hydrogen ion; Phosphate; Pyrophosphate

Gene Ontology:
Function: catalytic activity; nucleotidyltransferase activity; transferase activity; transferase activity, transferring phosphorus-containing groups
Process: biosynthetic process; carbohydrate metabolic process; lipid biosynthetic process; lipid metabolic process; lipopolysaccharide biosynthetic process; metabolic process; polysaccharide metabolic process; primary metabolic process

References:
PMID 7815923, PMID 9278503, PMID 16738553, PMID 9097040, PMID 8759852

Protein: Mannose-1-phosphate guanylyltransferase (manC, b2049, UniProt P24174); also called GDP-mannose pyrophosphorylase, GMP, GMPP